Probable ubiquinone biosynthesis protein ubiB (ubiB, PA5065)

Organism: Pseudomonas aeruginosa PAO1
Location: Cell inner membrane; Multi-pass membrane protein
General function: Involved in transferase activity, transferring phosphorus-containing groups
Specific function: Required, probably indirectly, for the hydroxylation of 2-octaprenylphenol to 2-octaprenyl-6-hydroxy-phenol, the fourth step in ubiquinone biosynthesis. Specific for aerobically grown log-phase cells

Gene Ontology:
Process: cellular metabolic process; coenzyme metabolic process; cofactor metabolic process; metabolic process; oxidoreduction coenzyme metabolic process; ubiquinone biosynthetic process; ubiquinone metabolic process